triacetin + H2O = diacetylglycerol + acetate + H(+)
Rhea reaction RHEA:48028

Participants:
- triacetin: CHEBI:9661; formula C9H14O6, charge 0; SMILES CC(=O)OCC(COC(C)=O)OC(C)=O
- H2O [water]: CHEBI:15377; formula H2O, charge 0; SMILES O
- diacetylglycerol [diacetin]: CHEBI:88156; formula C7H12O5, charge 0; SMILES [1*]OC(CO[2*])COC(C)=O
- acetate: CHEBI:30089; formula C2H3O2, charge -1; SMILES CC(=O)[O-]
- H(+) [hydron]: CHEBI:15378; formula H, charge 1; SMILES [H+]
Reaction SMILES (left to right): CC(=O)OCC(COC(C)=O)OC(C)=O.[H]O[H]>>[1*]OC(CO[2*])COC(C)=O.CC(=O)[O-].[H+]
Status: approved, chemically balanced.
Gene Ontology function: GO:0004806 triacylglycerol lipase activity
Specific form of: a triacylglycerol + H2O = a diacylglycerol + a fatty acid + H(+) (RHEA:12044)

Enzymes curated in Swiss-Prot (1 proteins, 1 organisms):
- Mycobacterium tuberculosis (strain ATCC 25618 / H37Rv): Rv1075c, GDSL-like esterase Rv1075c (O53423; experimental; PMID:31001637)

Literature: PMID:15373841
